IMM 125
Rattus norvegicus, Comparative Toxicogenomics Database, MeSH C082770

IMM 125 results in increased expression of mRNA:
- C1qa, C1qb, C1qc, C1r, C1s, C2, C3, C5ar1, Cfh, Cfi (PMID 21081137)
- Havcr1, Hmox1, Lcn2, Timp1 (PMID 20118187)

IMM 125 results in decreased expression of protein:
- Gatm, Hsf1, Msra, Pck1 (PMID 21081137)

IMM 125 results in increased expression of protein:
- Capg (PMID 21081137)
